Curated model of A. baumannii AYE (BioModels MODEL2406250007): Inositol metabolism
Organism: Acinetobacter baumannii AYE
1 reaction and 2 genes.

- CoA + Malonate semialdehyde + NAD+ => Acetyl-CoA + CO2 + NADH in the cytosol. Methylmalonate-semialdehyde dehydrogenase (malonic semialdehyde) (EC 1.2.1.18, 1.2.1.27, 1.2.1.-), encoded by ABAYE_RS06910 or ABAYE_RS18710.

Genes: ABAYE_RS06910, ABAYE_RS18710